SynGO synapse annotation of Dagla
Organism: Mus musculus
Type: Gene Ontology causal activity model
Rationale: Figure 1: DAGL-α (DAGLA) antibody specificity validation using knockout mice. Figure 3: immunogold EM imaging of the ventromedial nucleus of the hypothalamus showed DAGL-α (DAGLA) particles at the membranes of dendrites and dendritic spines. 54.4 % of dendrites and 44.4 % of dendritic spines were DAGL-α immunopositive. Based on the known transmembrane topology of this protein, "integral component of ... membrane" term was selected.. Experimental description: M&M: "Six wild-type C57BL/6 N female mice (3-5 month old) were used in this study." antibody: DAGL-α (2 μg/ml, made in rabbit, Frontier Science co. Ltd, Shinko-nishi, Ishikari, Hokkaido, Japan) "Specificity of the DAGL-α antibody was assessed in hypothalamus of DAGL-α knock-out mice processed for this method. ... The specificity of the DAGL-α antibody has also been confirmed in previous studies (Yoshida et al. 2006; Uchigashima et al. 2007; Puente et al. 2011)."

Annotated activities:
1. activity of Dagla [electron microscopy, immunodetection assay: PMID 24346263]
   occurs in: postsynaptic membrane (part of hypothalamus) [PMID 24346263]

Gene products: Dagla